Drug: Macrogol 20000 (JP18)
KEGG drug D06423

## Properties
  Formula: H2O(C2H4O)n

## Efficacy
  Pharmaceutic aid (ointment base)

## Classification
  Anatomical Therapeutic Chemical (ATC) classification > A ALIMENTARY TRACT AND METABOLISM > A06 DRUGS FOR CONSTIPATION > A06A DRUGS FOR CONSTIPATION > A06AD Osmotically acting laxatives > A06AD15 Macrogol
  Drugs listed in the Japanese Pharmacopoeia > Chemicals

## Comment
  ATC code: A06AD15
  Chemical structure group: DG00076
  Product (DG00076): D06418<JP> D06419<JP> D06420<JP> D06421<JP>

## Cross-references
  CAS: 25322-68-3
  PubChem: 47208079
  LigandBox: D06423
  NIKKAJI: J335.604C
